# Module M9: sodium ion transport

Organism: Escherichia coli str. K-12 substr. MG1655
Source: Abasy Atlas
Method: natural decomposition of the regulatory network into locally independent modules

Genes:
- ttdA: L-tartrate dehydratase, α subunit
- ttdB: L-tartrate dehydratase, β subunit
- ttdR: Dan
- ttdT: tartrate:succinate antiporter

Enriched processes: sodium ion transport (GO:0006814, q = 3.9e-02)
